MNXR160274: Phosphatidate phosphatase(14:0/18:3(6Z,9Z,12Z))

Reaction: 1,2-Diacyl-sn-glycerol(14:0/18:3(6Z,9Z,12Z)) (MNXM1091506) + phosphate (MNXM9) = 1-tetradecanoyl-2-6,9,12-octadecatrienoyl-sn-glycerol-3-phosphate (MNXM1093520) + H2O (WATER)
Not balanced or not checked.
Compounds:
- 1,2-Diacyl-sn-glycerol(14:0/18:3(6Z,9Z,12Z)) (MNXM1091506; biggM:12dgr140183n6)
- phosphate (MNXM9; chebi:43474), HO4P, charge -2, SMILES [H]OP(=O)([O-])[O-]
- 1-tetradecanoyl-2-6,9,12-octadecatrienoyl-sn-glycerol-3-phosphate (MNXM1093520; biggM:pa140183n6)
- H2O (WATER; mnx:WATER), H2O, charge 0, SMILES [H]O[H]

The same reaction in each source database:
- BiGG PAPA_MYRS_GLNA_c (Phosphatidate phosphatase(14:0/18:3(6Z,9Z,12Z))): Phosphate + 1,2-Diacyl-sn-glycerol(14:0/18:3(6Z,9Z,12Z)) = H2O H2O + 1-tetradecanoyl-2-6,9,12-octadecatrienoyl-sn-glycerol-3-phosphate
